Regulon: CsoR regulon
Organism: Rhodococcus erythropolis PR4
Source: RegPrecise 3
Regulator type: Transcription factor
Regulation mode: repressor
Size: 5 genes in 2 operons
Method: comparative genomics reconstruction; positions are relative to the first gene's start codon
Biological process: Copper resistance
Effector: Copper ion, (Cu+)
Regulator family: CsoR
Regulator locus tag: RER_05710
Regulog: CsoR - Nocardiaceae

Regulated operons:
- copZ-RER_43580-copA. Site: ATACCCCCTGGGGGTAC at -87 (score 5.2). Genes: copZ (RER_43570): Putative copper chaperone CopZ; RER_43580: Putative secreted protein; copA (RER_43590): Copper-translocating P-type ATPase (EC 3.6.3.4).
- RER_05700-csoR. Site: ATACCCTAGGGGGGTAT at -49 (score 5.9). Genes: RER_05700: Hypothetical protein; csoR (RER_05710): Copper resistance transcriptional regulator CsoR, CsoR family.
